Pathway figure: CXCR2 expression on granulocyte and macrophage progenitors under tumor conditions contributes to mo-MDSC generation via SAP18/ERK/STAT3
Paper: CXCR2 expression on granulocyte and macrophage progenitors under tumor conditions contributes to mo-MDSC generation via SAP18/ERK/STAT3. Xiaoqing Han, et al. Cell Death Dis. 2019 Aug;10(8):598. PMC6687752, F7
Candidate Homo sapiens genes, from OCR of the figure and alias matching: MICE, CXCL1, CXCR2, SAP18, STAT3, HRAS
Candidate Mus musculus genes, from OCR of the figure and alias matching: Cxcl1, Cxcr2, Sap18, Stat3, Hras

Caption: The level of CXCL1 and CXCL2 was very low under normal physiological conditions, but the level was greatly increased under tumor conditions. The increased CXCL1 and CXCL2 under tumor conditions binds to its receptor CXCR2 on GMPs. In this case, the GMPs expressed low level of SAP18 resulting in decreasing the binding of mSin3A to the promoter of HRAS and PI3Kγ, which enhanced the transcription of HRAS and PI3Kγ in the GMPs. The increased expression of HRAS and PI3Kγ promoted the phosphorylation of ERK1/2 and subsequently activated STAT3 signaling pathway to promote mo-MDSCs accumulation
